Compound: Ustiloxin
KEGG compound C08442
Also called: Ustiloxin A

## Properties
  Formula: C28H43N5O12S
  Exact mass: 673.2629
  Mol weight: 673.7323

## Cross-references
  CAS: 143557-93-1
  PubChem: 10636
  ChEBI: 9914
  KNApSAcK: C00016646
  NIKKAJI: J506.415E
